PharmGKB Irinotecan Pathway
The pharmacogenetics and pharmacogenomics knowledge base: accentuating the knowledge. Tina Hernandez-Boussard, et al. Nucleic Acids Res. 2008 Jan;36(Database issue):D913-D918. PMC2238877, Figure 4

PharmGKB Irinotecan Pathway. View of a model human liver cell showing blood, bile, and intestinal compartments, indicating tissue-specific involvement of genes in the irinotecan pathway. Drugs are depicted by purple boxes, transporter genes by turquoise ovals and genes coding for metabolic enzymes by blue ovals. Available at: http://www.pharmgkb.org/search/pathway/irinotecan/liver.jsp.

Text mining of the figure suggests these Homo sapiens genes: CES1, CES2, BCHE, TDP1, NFKB1, XRCC1, TOP1, UGT1A1, UGT1A3, UGT1A9, ABCC2, ABCB1, ABCG2
